TRNA-queuosine biosynthesis in Bdellovibrio bacteriovorus (strain ATCC 15356 / DSM 50701 / NCIMB 9529 / HD100)

Class: tRNA modification

Member: NADPH-dependent 7-cyano-7-deazaguanine reductase, gene queF (Bd0087), UniProt Q6MRJ2, EC 1.7.1.13
  7-aminomethyl-7-carbaguanine + 2 NADP(+) = 7-cyano-7-carbaguanine + 2 NADPH + 3 H(+) [RHEA:13409]
  Location: Cytoplasm
  Function: Catalyzes the NADPH-dependent reduction of 7-cyano-7-deazaguanine (preQ0) to 7-aminomethyl-7-deazaguanine (preQ1).
  Evidence for the pathway: by sequence model
